CCL15 (Homo sapiens): relations recorded in Comparative Toxicogenomics Database
Pathway Commons computed the links between genes from records about chemicals. Many just mean that two genes share a chemical or a treatment in the cited papers.

CCL15 has its expression controlled by PPARG [PMID 16197558].
CCL15 is affected by 1-nitropyrene [PMID 19428942]; 17beta-estradiol [PMID 20106945]; Arsenic Trioxide [PMID 15761015]; S-(1,2-dichlorovinyl)-L-cysteine [PMID 35811015]; aflatoxin B1 [PMID 20106945, 21632981, 21641981]; antimycin A [PMID 33512557]; azathioprine [PMID 22623647]; benzo[a]pyrene [PMID 20106945, 21632981, 27901495]; cadmium atom [PMID 31738976]; ciglitazone [PMID 16197558]; cyclosporin A [PMID 20106945]; deguelin [PMID 33512557]; iron(2+) sulfate (anhydrous) [PMID 19428942]; lipopolysaccharide [PMID 35811015]; paracetamol [PMID 29067470]; paraquat [PMID 34097952]; picoxystrobin [PMID 33512557]; quercetin [PMID 21632981]; tebufenpyrad [PMID 33512557]; valproic acid [PMID 29154799]; zinc dichloride [PMID 19428942].